Lung fibrosis
Mus musculus pathway, WikiPathways WP3632
Classified as: pulmonary fibrosis; respiratory system disease pathway

(Nanoparticle) induced lung fibrosis pathway.
Note! Mouse homologues for SERPINA1 and SFTPA2 are missing and the pathway currently contains the human equivalents. Other users are encouraged to add this information when available.

Interactions (the order is not curated; it follows the arrows of the diagram):
1. Lung injury (known or unknown) combined with tissue response (normal or abnormal) leads to ([Oxidative Stress], [Inflammation], [Coagulation disturbances])
2. Fibroblast proliferation, resistance to apoptosis, differentiation into myofibroblasts, collagen production -- Epithelial injury and apoptosis: disturbed interaction with mesenchymal cells, epithelial-mesenchymal transition
3. Fibroblast proliferation, resistance to apoptosis, differentiation into myofibroblasts, collagen production -- [p38 MAPK]
4. Fibroblast proliferation, resistance to apoptosis, differentiation into myofibroblasts, collagen production -- ROS production
5. Epithelial injury and apoptosis: disturbed interaction with mesenchymal cells, epithelial-mesenchymal transition -- [MAPK signaling]
6. Epithelial injury and apoptosis: disturbed interaction with mesenchymal cells, epithelial-mesenchymal transition -- [NF-KB]
7. Epithelial injury and apoptosis: disturbed interaction with mesenchymal cells, epithelial-mesenchymal transition -- [Inflammasome activation]
8. [NF-KB] leads to [MAPK signaling]
9. [Inflammasome activation] -- Il1b
10. Il1b -- Tgfb1
11. Il1b -- Pdgfb
12. Il1b -- Cma1
13. Il1b inhibits [Collagen producton] (PMID 22824096)
14. Tgfb1 -- (Ctgf (Ccn2), Tgfa)
15. Tgfb1 -- ([Matrix metalloproteinases], Timp1, Mmp9, Mmp2)
16. Tgfb1 -- Smad7
17. Tgfb1 -- Ccl3
18. Smad7 -- Tgfa
19. Smad7 -- Mt2
20. Smad7 leads to [Collagen producton]
21. Tgfa -- (Grem1, Atp11a)
22. Mt2 -- Eln
23. Pdgfb -- Parn
24. Pdgfb -- Pdgfa
25. Pdgfb -- Ccl4
26. Parn -- Sftpa1
27. [p38 MAPK] -- Tgfb1
28. ROS production leads to [p38 MAPK]
29. Macrophage-related frustrated phagocytosis, oxidative stress and inflammasome activation -- ROS production
30. Macrophage-related frustrated phagocytosis, oxidative stress and inflammasome activation -- [Inflammasome activation]
31. Macrophage-related frustrated phagocytosis, oxidative stress and inflammasome activation -- [NF-KB]
32. Macrophage-related frustrated phagocytosis, oxidative stress and inflammasome activation -- [NADPH oxidase]
33. [NF-KB] leads to Tnf
34. Tnf -- Tgfb1
35. Cebpb -- ([Cytokines and inflammatory response], Cxcl2, Il6, Csf3, Il13, Pdgfa, Il5, Il12b, Il4, Csf2)
36. Cebpb -- Fam13a
37. Cebpb -- ([Toll-like receptor signaling], [Apoptosis], Ccl4, Ccl2, Cxcl15, Ccr3, Ccl5, Ccl11, Ccr2, Ccl3)
38. Skil -- Il12b
39. Spp1 -- Igf1
40. Ccl5 -- Ccl2
41. Ccl2 -- (Ccr3, Ccl11, Ccr2)
42. Ccl2 inhibits [Apoptosis]
43. SERPINA1 -- ([Toll-like receptor signaling], [Apoptosis], Ccl4, Ccl2, Cxcl15, Ccr3, Ccl5, Ccl11, Ccr2, Ccl3)
44. SERPINA1 -- (Fgf1, Fgf2, Egf, Fgf7, Hgf, Igf1)
45. SERPINA1 -- Dpp9
46. Dsp -- Hgf
47. GTPase activator -- Dpp9
48. Plau -- Hgf
49. Ptx3 -- Fgf2

Also drawn, without a connecting line: (Timp1, Mmp9, Mmp2); (Ccr3, Ccl11, Ccr2); Mecp2; Tert; Rtel1; Terc; Muc5b; Elmod2

Genes and proteins (64): Rtel1, Cxcl2, Spp1, Dpp9, Fgf1, Ccl4, Smad7, Terc, Ccn2, SFTPA2, Parn, Ccl2, SERPINA1, Skil, Tnf, Sftpa1, Il6, Edn1, Eln, Csf3, Grem1, Dsp, Tert, Mecp2, Cxcl15, Stn1, Calca, Tgfa, Il13, Il1b, Ccr3, Ccl5, Pdgfa, Ccl11, Atp11a, Fgf2, Cma1, Il5, Egf, Timp1, Il12b, Bmp7, Pdgfb, Ptx3, Nfe2l2, Mmp9, Fgf7, Muc5b, Cebpb, Cysltr2, Hmox1, Mmp2, Hgf, Sftpc, Ccr2, Il4, Csf2, Elmod2, Plau, Fam13a, Ccl3, Mt2, Igf1, Tgfb1

Linked pathways: Cytokines and inflammatory response; TGF beta signaling; NRF2 signaling; Toll-like receptor signaling; Matrix metalloproteinases; Differentiation Pathway; Apoptosis; MAPK signaling; Oxidative Stress; Inflammasome activation; NADPH oxidase; Inflammation; Coagulation disturbances; NF-KB; p38 MAPK; Chondrocyte differentiation; Stress fibre assembly; Collagen producton
Diagram labels: All genes in the network are directly associated with pulmonary fibrosis in the Comparative Toxicogenomics Database (CTD); Additional non-connected genes with direct association to pulmonary fibrosis in the Comparative Toxicogenomics Database (CTD); Methylation/ chromatin binding; Telomere organization; Salivary secretion; Legend; Events related to a putative Adverse Outcome Pathway for pulmonary fibrosis; KE - Key Event; KE1 - Induction of inflammatory cytokines and acute phase response; KE2 - a. Retention/repeated exposure, b. persistent inflammation; KE3 - TH2/M2 response, secretion/activation of interleukins and growth factors; KE4 - Fibroblast & myofibroblast proliferation; KE5 - Excessive ECM deposition; AE - Associative Event; AE1 - Increase of reactive oxygen species levels; AE2 - Cellular toxicity, cell death; AE3 - Collagen production; AO - Adverse Outcome; AO - Fibrosis; MIE - Molecular Initiating Event; MIE - Cellular sensing of substance; KE3/KE4; KE3; GPCR signaling; KE1/KE3; Chemokine signaling; MIE; AE2; AE1; Intermediate filament cytoskeleton; Regulation of reactive oxygen species metabolism; Excess deposition and/or reduced turnover of extracellular matrix (ECM); KE5
Notes on components:
- [NRF2 signaling]: Human pathway - mouse not yet available
- [Differentiation Pathway]: Human pathway - mouse not yet available
- SFTPA2: Human gene product - no annotation for mouse yet
- SERPINA1: Human gene product - no annotation for mouse yet
- [NADPH oxidase]: Human pathway - mouse pathway not yet available
- [Chondrocyte differentiation]: Link to the pathway Endochondrial ossification describing chondrocyte differentiation. Chondrocytes produce and maintain cartilage consisting mainly of collagen and proteoglycans.
- [Stress fibre assembly]: Link to Elastic fibre formation, which describes the dynamic connective tissues such as large arteries and lung parenchyma. The stress fibre assembly related gene ELN is involved in this pathway.
- [Stress fibre assembly]: Human pathway, mouse is not yet available
- [Collagen producton]: Human pathway - mouse not available yet
Literature for components:
- [Apoptosis]: PMID 22824096
- [Inflammasome activation]: PMID 26926090
- [Chondrocyte differentiation]: PMID 8634065
- [Stress fibre assembly]: PMID 18755000
References:
- Nymark P et al. (2017) A data fusion pipeline for generating and enriching Adverse Outcome Pathway descriptions. Toxicol Sci. PMID 29149350
- Labib S et al. (2016) Nano-risk Science: application of toxicogenomics in an adverse outcome pathway framework for risk assessment of multi-walled carbon nanotubes http://www.ncbi.nlm.nih.gov/pubmed/26979667. PMID 26979667
- Todd NW et al. (2012) Molecular and cellular mechanisms of pulmonary fibrosis. http://www.ncbi.nlm.nih.gov/pubmed/22824096. PMID 22824096
- Vietti G et al. (2016) Mechanisms of lung fibrosis induced by carbon nanotubes: towards an Adverse Outcome Pathway (AOP). . PMID 26926090
- Davis AP et al. (2015) The Comparative Toxicogenomics Database's 10th year anniversary: update 2015 http://www.ncbi.nlm.nih.gov/pubmed/25326323. PMID 25326323
- Montojo J et al. (2014) GeneMANIA: Fast gene network construction and function prediction for Cytoscape. http://www.ncbi.nlm.nih.gov/pubmed/25254104. PMID 25254104
- Muir H. (1995) The chondrocyte, architect of cartilage. Biomechanics, structure, function and molecular biology of cartilage matrix macromolecules. Bioessays. 1995 Dec;17(12):1039-48.. PMID 8634065
- Naumanen P, Lappalainen P, Hotulainen P (2008) Mechanisms of actin stress fibre assembly J Microsc. 2008 Sep;231(3):446-54. doi: 10.1111/j.1365-2818.2008.02057.x.. PMID 18755000